# AcnR regulon

Organism: Corynebacterium glutamicum ATCC 13032
Source: RegPrecise 3
Regulator type: Transcription factor
Regulation mode: repressor
Size: 2 genes in 1 operons
Method: comparative genomics reconstruction; positions are relative to the first gene's start codon

Regulated operons:
- acnA-acnR. Site: CAGAACGCTTGTACTG at -139 (score 5.8). Genes: acnA (cg1737): Aconitate hydratase (EC 4.2.1.3); acnR (cg1738): Aconitase gene transcriptional regulator AcnR, TetR family.

Biological process: Tricarboxylic acid cycle
Effector: Citrate
Regulator family: TetR
Regulator locus tag: cg1738
Regulog: AcnR - Corynebacteriaceae
